Reaction: O2 + beta-Methyl-D-glucopyranoside <-> H2O2 + 2-Dehydro-beta-D-methylglucoside (SABIO-RK)

Phlebiopsis gigantea: pyranose oxidase (EC 1.1.3.10), p2ox (Q6UG02). Source: Engineering of pyranose 2-oxidase from Peniophora gigantea towards improved thermostability and catalytic efficiency (PMID 15660220).
  beta-Methyl-D-glucopyranoside + O2 => 2-Dehydro-beta-D-methylglucoside + H2O2; tissue mycelium; pH 6.5, 30 °C; Vmax 4.833e-05 mol s^-1 g^-1, Km(beta-Methyl-D-glucopyranoside) 0.289 M, kcat/Km(beta-Methyl-D-glucopyranoside) 168 M^-1 s^-1
  beta-Methyl-D-glucopyranoside + O2 => H2O2 + 2-Dehydro-beta-D-methylglucoside; tissue mycelium
  O2 + beta-Methyl-D-glucopyranoside => 2-Dehydro-beta-D-methylglucoside + H2O2; tissue mycelium
  O2 + beta-Methyl-D-glucopyranoside => H2O2 + 2-Dehydro-beta-D-methylglucoside; tissue mycelium